Relations of Homo sapiens RNU7-1 in Comparative Toxicogenomics Database, through Pathway Commons

RNU7-1 is affected by leflunomide [PMID 28988120].